# TRPV6
Organism: Homo sapiens

Complexes listed under this subunit:
TRPV6 x4 [PDB; PDB:6d7s, PDB:7k4d, PDB:7s88, PDB:7k4e, PDB:7s89, PDB:6bo9, PDB:9cuj, PDB:7s8b]